Candidate Homo sapiens genes, from OCR of the figure and alias matching: VHL, CAD, LDHA, AK3, PGK1, EPO, BCL2

Caption: The cellular mechanism of hypoxia (showing how oxygen partial pressure, pO2, influences deoxynucleic acid, DNA, via hypoxia-inducible factor, HIF; with involvement of factor inhibiting HIF, FIH; arginine, ARG; C-terminal transactivation domain, CAD; protein 300, p300 and Von Hipple-Lindau factor, VHL and proline hydroxylase, PHD. We can see how hypoxia response elements (HRE) are activated, as the atypical Nuclear Factor kB, NF-kB, activation pathway, with involvement of inhibitor kB, I-kb. This triggers the genes of lactate dehydrogenase A, LDH-A; adenylate kinase 3, AK-3; aldolase A, ALD-A; phosphoglycerate kinase 1, PGK-1; phosphofructokinase, liver type, PFK-L 6; vascular endothelial growth factor, VEGF; erythropoietin, EPO; glucose transporter 1, Glut-1; interleukin 8, IL 8; B cell lymphoma-2, Bcl-2; matrix metalloproteases, MMP; stromal cell-derived factor 1, SDF).
Paper: Considerations about Hypoxic Changes in Neuraxis Tissue Injuries and Recovery. Simona Isabelle Stoica, et al. Biomedicines. 2022 Feb;10(2):481. PMC8962344, F2
Pathway figure: Considerations about Hypoxic Changes in Neuraxis Tissue Injuries and Recovery
